Transcription factor: GLIS1 (GLIS family zinc finger 1)
Species: Homo sapiens
Database: OmniPath curated transcription factor targets

Targets, with the resources that list them (1):
- WNT5A (Wnt family member 5A): CollecTRI, SIGNOR; PMID 32047936
